A KEGG ortholog group

The ortholog described above: TetR/AcrR family transcriptional regulator, upper aerobic nicotinate degradation pathway regulator
KEGG ortholog K22294
Symbol: nicS
